Pathway figure: AMBRA1, a novel mitophagy receptor
Paper: AMBRA1-induced mitophagy: A new mechanism to cope with cancer?. Flavie Strappazzon, et al. Mol Cell Oncol. 2015 Apr-Jun;2(2):e975647. PMC4904902, F1
Candidate Homo sapiens genes, from OCR of the figure and alias matching: AMBRA1, BECN1, PINK1, BCL2

Caption: AMBRA1, a novel mitophagy receptor. The PINK1/PARKIN pathway is induced after mitochondrial membrane depolarization (indicated as ΔΨm decrease in the figure). PINK1 (PTEN-induced putative kinase1) is stabilized on the mitochondria and allows mitochondrial recruitment of PARKIN. PARKIN ubiquitylates mitochondria (ubiquitin molecules are indicated as “Ub” in the figure), which can then be recognized by the cargo protein p62. AMBRA1 (activating molecule in beclin 1 regulated autophagy) plays a crucial role in triggering mitochondria degradation by interacting with LC3 through its LIR (LC3-interacting region) motif. Furthermore, high levels of AMBRA1-ActA at the mitochondria are able to induce massive mitophagy in both PARKIN-dependent and -independent context. It is likely that an E3 ubiquitin ligase is involved in mitochondria ubiquitylation following AMBRA1-ActA expression. Based on our knowledge of other mitophagy receptors, a kinase is probably involved in the post-translational regulation of AMBRA1 under mitochondrial stress. Finally, in cancer, an increase in BCL2 expression leads to inhibition of PARKIN-mediated mitophagy and, most likely, AMBRA1-mediated mitophagy.
